1 reaction in ModelSEED biochemistry, ordered through shared intermediates.

1. 2 L-Glutamate + 2 Oxidized-ferredoxins <=> 2-Oxoglutarate + L-Glutamine + 2 H+ + 2 Reduced-ferredoxins
  ferredoxin-dependent glutamate synthase, rxn19828; EC 1.4.7.1

The MetaCyc pathway above is L-glutamate biosynthesis V.
Classes: Ammonia Assimilation; L-glutamate Biosynthesis; L-glutamine Biosynthesis; Nitrogen Compound Metabolism; Proteinogenic Amino Acid Biosynthesis; Inorganic Nutrient Metabolism; Amino Acid Biosynthesis; Metabolic Clusters; Degradation/Utilization/Assimilation
Contained in: ammonia assimilation cycle II; superpathway of ammonia assimilation (plants); L-glutamate and L-glutamine biosynthesis; L-glutamine biosynthesis III